A KEGG ortholog group

Functional classification:
- KEGG Orthology (KO) > Not Included in Pathway or Brite > Unclassified: metabolism > Enzymes with EC numbers
- Enzymes > 1. Oxidoreductases > 1.14  Acting on paired donors, with incorporation or reduction of molecular oxygen > 1.14.13  With NADH or NADPH as one donor, and incorporation of one atom of oxygen into the other donor > 1.14.13.238  dimethylamine monooxygenase

This ortholog is dimethylamine monooxygenase subunit A.
KEGG ortholog K22342
Symbol: dmmA
EC: 1.14.13.238

References:
- Lidbury I et al. Identification of dimethylamine monooxygenase in marine bacteria reveals a metabolic bottleneck in the methylated amine degradation pathway. ISME J 11:1592-1601 (2017) doi:10.1038/ismej.2017.31
